Organism: Homo sapiens

Regulation collected from pathway and interaction resources:
- FGFR3 (Fibroblast growth factor receptor 3) acts on [this gene product] [HPRD, PhosphoPoint, SPIKE; PMID 16169070]
- SP1 (Transcription factor Sp1) induces transcription of [this gene product] [ExTRI, RegNetwork, TRED, TRRUST, DoRothEA confidence A; PMID 22696638, 2403638]
- BCL11A (BCL11 transcription factor A) represses transcription of [this gene product] [GOA; PMID 29606353]
- GATA1 (Erythroid transcription factor) induces transcription of [this gene product] [ExTRI, NTNU.Curated; PMID 2403638]
- RREB1 (Ras-responsive element-binding protein 1) represses transcription of [this gene product] [ExTRI, GEREDB, NTNU.Curated; PMID 20133935]
- Binding partners, no direction known: HBB [HINT, HPRD, HuRI, IntAct, SPIKE; PMID 11747442, 24100324, 25502805, 11159543, 31515488, 32296183, 16189514]; HBD [HuRI, IntAct; PMID 25416956, 32296183]; HBE1 [HuRI, IntAct; PMID 11159543, 32296183]; [this gene product] [HINT, HPRD; PMID 11747442, 24100324]; NOTCH2NLA [HuRI, IntAct; PMID 25416956, 31515488]

Intercellular roles and location: intracellular

Target: HBZ
Identifier: P02008
Protein name: Hemoglobin subunit zeta